MNXR179636: SULFITE-REDUCTASE-(FERREDOXIN)-RXN

Reaction: hydrogen sulfide + 6 Oxidized-ferredoxins = 6 Reduced-ferredoxins + sulfite
Not balanced or not checked.

The same reaction in each source database:
- ModelSEED rxn31085 (SULFITE-REDUCTASE-(FERREDOXIN)-RXN; reac_1332): H2S + 6 Oxidized-ferredoxins = Sulfite + 6 Reduced-ferredoxins
